A lipid-related gene of Mus musculus (LIPID MAPS Proteome Database).

EC Number: 3.1.4.11
Catalytic Activity: 1-phosphatidyl-1D-myo-inositol 4,5- bisphosphate + H(2)O = 1D-myo-inositol 1,4,5-trisphosphate + diacylglycerol.
Cofactor: Name=Ca(2+); Xref=ChEBI:CHEBI:29108; Evidence={ECO:0000250}; Note=Binds 1 Ca(2+) ion per subunit. {ECO:0000250};
Function: The production of the second messenger molecules diacylglycerol (DAG) and inositol 1,4,5-trisphosphate (IP3) is mediated by activated phosphatidylinositol-specific phospholipase C enzymes. This protein may be involved in the transduction of bitter taste stimuli (By similarity). {ECO:0000250}.
Similarity: Contains 1 C2 domain. {ECO:0000255 PROSITE- ProRule:PRU00041}.
Similarity: Contains 1 PI-PLC X-box domain. {ECO:0000255 PROSITE- ProRule:PRU00270}.
Similarity: Contains 1 PI-PLC Y-box domain. {ECO:0000255 PROSITE- ProRule:PRU00271}.
Subunit: Interacts with RAC1. {ECO:0000250}.
KEGG pathways: cGMP-PKG signaling pathway; Inflammatory mediator regulation of TRP channels; Oxytocin signaling pathway; Platelet activation
GO function: calcium ion binding (IEA); phosphatidylinositol phospholipase C activity (IEA); signal transducer activity (IEA)
GO process: intracellular signal transduction (IEA); lipid catabolic process (IEA); sensory perception of bitter taste (IMP)
GO component: cytoplasm (IDA)
Domains: 1-phosphatidylinositol 4,5-bisphosphate phosphodiesterase beta-2; C2 domain; EF-hand domain pair; PLC-beta, C-terminal; PLC-like phosphodiesterase, TIM beta/alpha-barrel domain; Phosphatidylinositol-4, 5-bisphosphate phosphodiesterase beta; Phosphoinositide phospholipase C family; Phospholipase C, phosphatidylinositol-specific , X domain; Phospholipase C, phosphatidylinositol-specific, Y domain; Phospholipase C, phosphoinositol-specific, EF-hand-like

Name of this entry: Plcb2, phospholipase C, beta 2 (Mus musculus).